One subsystem of iAB_RBC_283, a genome-scale metabolic model of Homo sapiens: 10 reactions and 10 genes.

1. Glucose 6-phosphate dehydrogenase, EC 1.1.1.363, 1.1.1.49
   D-Glucose 6-phosphate + NADP+ ⇌ 6-phospho-D-glucono-1,5-lactone + H+ + NADPH  (cytosol)
   Genes: G6PD [G6pd_AT1]

2. 6-phosphogluconolactonase, EC 3.1.1.31
   6-phospho-D-glucono-1,5-lactone + H2O → 6-Phospho-D-gluconate + H+  (cytosol)
   Genes: PGLS [Pgls_AT1]

3. Phosphogluconate dehydrogenase, EC 1.1.1.44, 1.1.1.351
   6-Phospho-D-gluconate + NADP+ → CO2 + NADPH + D-Ribulose 5-phosphate  (cytosol)
   Genes: PGD [Pgd_AT1]

4. Ribulose 5-phosphate 3-epimerase, EC 5.1.3.1
   D-Ribulose 5-phosphate ⇌ D-Xylulose 5-phosphate  (cytosol)
   Genes: RPE [Rpe_AT2] or RPE [Rpe_AT1]

5. Transketolase, EC 2.2.1.1
   Alpha-D-Ribose 5-phosphate + D-Xylulose 5-phosphate ⇌ Glyceraldehyde 3-phosphate + Sedoheptulose 7-phosphate  (cytosol)
   Genes: TKT [Tkt_AT1]

6. Transaldolase, EC 2.2.1.2
   Glyceraldehyde 3-phosphate + Sedoheptulose 7-phosphate ⇌ D-Erythrose 4-phosphate + D-Fructose 6-phosphate  (cytosol)
   Genes: TALDO1 [Taldo1_AT1]

7. Transketolase, EC 2.2.1.1
   D-Erythrose 4-phosphate + D-Xylulose 5-phosphate ⇌ D-Fructose 6-phosphate + Glyceraldehyde 3-phosphate  (cytosol)
   Genes: TKT [Tkt_AT1]

8. Ribose-5-phosphate isomerase, EC 5.3.1.6
   Alpha-D-Ribose 5-phosphate ⇌ D-Ribulose 5-phosphate  (cytosol)
   Genes: RPIA [Rpia_AT1]

9. Phosphopentomutase, EC 5.4.2.7, 5.4.2.2
   Alpha-D-Ribose 1-phosphate ⇌ Alpha-D-Ribose 5-phosphate  (cytosol)
   Genes: PGM1 [Pgm1_AT1]

10. Phosphoribosylpyrophosphate synthetase, EC 2.7.6.1
   ATP + Alpha-D-Ribose 5-phosphate ⇌ AMP + H+ + 5-Phospho-alpha-D-ribose 1-diphosphate  (cytosol)
   Genes: PRPS1L1 [Prps1l1_AT1] or PRPS1L1 [Prps1l1_AT2] or PRPS1 [Prps1_AT1]

Subsystem: Pentose Phosphate Pathway